MNXR122373: RXN-8548.c

Reaction: diphosphate (MNXM11) + alpha-cubebene (MNXM732729) = (2E,6E)-farnesyl diphosphate (MNXM1363833)
Mass and charge balanced.
EC numbers: 4.2.3; 4.2.3.-

The same reaction in each source database:
- MetaCyc RXN-8548: (2E,6E)-farnesyl diphosphate => alpha-cubebene + diphosphate
- ModelSEED rxn24999 (RXN-8548.c): Farnesyldiphosphate = PPi + H+ + alpha-Cubebene
